Schinzel-Giedion midface retraction syndrome
KEGG disease H00922
Category: Congenital malformation

Schinzel-Giedion midface retraction syndrome is a rare congenital disorder characterized by severe mental retardation, midface retraction, cardiac and urogenital malformations, skeletal malformations, and neuroepithelial neoplasia. The disorder is lethal and respiratory failure is the major cause of death.

Genes
* SETBP1 (SET binding protein 1)

Classification
* Human diseases in ICD-11 classification > 20 Developmental anomalies > Multiple developmental anomalies or syndromes > LD27  Syndromes with skin or mucosal anomalies as a major feature

Cross-references
* ICD-11: LD27.0Y
* MeSH: C536632
* OMIM: 269150

References
* Lehman AM et al. Schinzel-Giedion syndrome: report of splenopancreatic fusion and proposed diagnostic criteria. Am J Med Genet A 146A:1299-306 (2008) doi:10.1002/ajmg.a.32277
* Hoischen A et al. De novo mutations of SETBP1 cause Schinzel-Giedion syndrome. Nat Genet 42:483-5 (2010) doi:10.1038/ng.581
* Labrune P et al. Three new cases of the Schinzel-Giedion syndrome and review of the literature. Am J Med Genet 50:90-3 (1994) PMID:8160760
